MNXR168717: reaction in the MetaNetX namespace

Reaction: CTP + H(+) + 1,2-di-(5Z,8Z,11Z,14Z)-eicosatetraenoyl-sn-glycero-3-phosphate = diphosphate + 1,2-di-(5Z,8Z,11Z,14Z-eicosatetraenoyl)-sn-glycero-3-cytidine-5'-diphosphate
Mass and charge balanced.
Compounds:
- CTP (MNXM1103718; chebi:37563), C9H12N3O14P3, charge -4, SMILES NC1=NC(=O)N([C@@H]2O[C@H](COP(=O)([O-])OP(=O)([O-])OP(=O)([O-])[O-])[C@@H](O)[C@H]2O)C=C1
- H(+) (MNXM1; mnx:PROTON), H, charge 1, SMILES [H+]
- 1,2-di-(5Z,8Z,11Z,14Z)-eicosatetraenoyl-sn-glycero-3-phosphate (MNXM67032; chebi:77126), C43H67O8P, charge -2, SMILES CCCCC/C=C\C/C=C\C/C=C\C/C=C\CCCC(=O)OC[C@H](COP(=O)([O-])[O-])OC(=O)CCC/C=C\C/C=C\C/C=C\C/C=C\CCCCC
- diphosphate (MNXM11; chebi:33019), HO7P2, charge -3, SMILES [H]OP(=O)([O-])OP(=O)([O-])[O-]
- 1,2-di-(5Z,8Z,11Z,14Z-eicosatetraenoyl)-sn-glycero-3-cytidine-5'-diphosphate (MNXM146739; chebi:85351), C52H79N3O15P2, charge -2, SMILES CCCCC/C=C\C/C=C\C/C=C\C/C=C\CCCC(=O)OC[C@H](COP(=O)([O-])OP(=O)([O-])OC[C@H]1O[C@@H](N2C=CC(N)=NC2=O)[C@H](O)[C@@H]1O)OC(=O)CCC/C=C\C/C=C\C/C=C\C/C=C\CCCCC

The same reaction in each source database:
- Rhea 45656: 1,2-di-(5Z,8Z,11Z,14Z)-eicosatetraenoyl-sn-glycero-3-phosphate + CTP + H(+) = 1,2-di-(5Z,8Z,11Z,14Z-eicosatetraenoyl)-sn-glycero-3-cytidine-5'-diphosphate + diphosphate
